MNXR155999: Dopamine-O-Quinone Oxidase

Reaction: dopamine quinone (MNXM5727) + H2O2 (MNXM732620) = 6-Hydroxydopamine-Quinone (MNXM744462) + H2O (WATER)
Not balanced or not checked.
Compounds:
- dopamine quinone (MNXM5727; chebi:167191), C8H10NO2, charge 1, SMILES [NH3+]CCC1=CC(=O)C(=O)C=C1
- H2O2 (MNXM732620; chebi:16240), H2O2, charge 0, SMILES [H]OO[H]
- 6-Hydroxydopamine-Quinone (MNXM744462; biggM:6hddopaqn), C9H11NO2, charge 0, SMILES CC1=CC(=O)C(CCN)=CC1=O
- H2O (WATER; mnx:WATER), H2O, charge 0, SMILES [H]O[H]

The same reaction in each source database:
- BiGG DOPAOQNOX (Dopamine-O-Quinone Oxidase): H2O H2O + 6-Hydroxydopamine-Quinone = Hydrogen peroxide + Dopamine o-quinone
- VMH DOPAOQNOX: Hydrogen peroxide + dopamine o-quinone => Water + 6-Hydroxydopamine-Quinone
